MNXR204172: reaction in the MetaNetX namespace

Reaction: linoleoyl-CoA + Lysophosphatidic acid (homo sapiens) (MNXM734214) = phosphatidate(2-) (MNXM1564049) + CoA (MNXM727276)
Not balanced or not checked.

The same reaction in each source database:
- VMH AGPAT4: Lysophosphatidic Acid + linoleic coenzyme A => Coenzyme A + phosphatidate(2-)
